RHOF: pathway-derived functional interactions
Reactome functional interaction network. Organism: Homo sapiens.

- RHOF is acted on by [catalysis] ARHGAP1.
- RHOF is functionally linked, without direction, to [same complex, shared input] BAIAP2L1, BAIAP2L2, DIAPH1, DIAPH2, FARP1.